MNXR113760: (S)-2-chloropropanoate:NADP+ oxidoreductase

Reaction: 2-chloroacrylate (MNXM101621) + H(+) (MNXM1) + NADPH (MNXM738702) = NADP(+) (MNXM5) + (S)-2-chloropropanoate (MNXM732046)
Mass and charge balanced.
Compounds:
- 2-chloroacrylate (MNXM101621; chebi:73935), C3H2ClO2, charge -1, SMILES C=C(Cl)C(=O)[O-]
- H(+) (MNXM1; mnx:PROTON), H, charge 1, SMILES [H+]
- NADPH (MNXM738702; chebi:57783), C21H26N7O17P3, charge -4, SMILES NC(=O)C1=CN([C@@H]2O[C@H](COP(=O)([O-])OP(=O)([O-])OC[C@H]3O[C@@H](N4C=NC5=C4N=CN=C5N)[C@H](OP(=O)([O-])[O-])[C@@H]3O)[C@@H](O)[C@H]2O)C=CC1
- NADP(+) (MNXM5; chebi:58349), C21H25N7O17P3, charge -3, SMILES NC(=O)C1=CC=C[N+]([C@@H]2O[C@H](COP(=O)([O-])OP(=O)([O-])OC[C@H]3O[C@@H](N4C=NC5=C4N=CN=C5N)[C@H](OP(=O)([O-])[O-])[C@@H]3O)[C@@H](O)[C@H]2O)=C1
- (S)-2-chloropropanoate (MNXM732046; chebi:73934), C3H4ClO2, charge -1, SMILES C[C@H](Cl)C(=O)[O-]
EC numbers: 1.3.1.103 (2-haloacrylate reductase)

The same reaction in each source database:
- KEGG R10418 ((S)-2-chloropropanoate:NADP+ oxidoreductase): (S)-2-Chloropropanoate + NADP+ <=> 2-Chloroacrylate + NADPH + H+
- MetaCyc RXN-14536: (S)-2-chloropropanoate + NADP+ <= 2-chloroacrylate + NADPH + H+
- Rhea 36591: (S)-2-chloropropanoate + NADP(+) = 2-chloroacrylate + NADPH + H(+)
- ModelSEED rxn40222 ((S)-2-chloropropanoate:NADP+ oxidoreductase): NADP + (S)-2-Chloropropanoate = NADPH + H+ + 2-Chloroacrylate
